MNXR155846: Dimethylglycine dehydrogenase

Reaction: NADH (MNXM10) + formaldehyde (MNXM1364673) + H(+) (MNXM1) + sarcosine (MNXM300) = N,N-dimethylglycine (MNXM464) + NAD(+) (MNXM8) + H2O (WATER)
Mass and charge balanced.

The same reaction in each source database:
- BiGG DMGDH2 (Dimethylglycine dehydrogenase): Formaldehyde + H+ + Nicotinamide adenine dinucleotide - reduced + Sarcosine C3H7NO2 = H2O H2O + Nicotinamide adenine dinucleotide + N,N-Dimethylglycine
